N-acetyl-alpha-D-glucosaminyl-(C55 omega-saturated dolichyl phosphate) (cpd32870) in ModelSEED biochemistry

formula C63H107NO9P, charge -1, mass 1053.513; SMILES CC(=O)N[C@H]1[C@@H](OP(=O)([O-])OCCC(C)CC/C=C(/C)CC/C=C(/C)CC/C=C(/C)CC/C=C(/C)CC/C=C(/C)CC/C=C(/C)CC/C=C(/C)CC/C=C(\C)CC/C=C(\C)CCCC(C)C)O[C@H](CO)[C@@H](O)[C@@H]1O; InChIKey RZQSDUWHLKNYCN-IALUWDDISA-M

MetaCyc Archeal-Dil-GlcNAc-P, CPD-17859

Formed in:
- UDP-N-acetylglucosamine + omega-saturated C55 dolichol phosphate <=> UDP + N-acetyl-alpha-D-glucosaminyl-(C55 omega-saturated dolichyl phosphate) (rxn47138)
Consumed in:
- UDP-2,3-diacetamido-2,3-dideoxy-alpha-D-glucuronate + N-acetyl-alpha-D-glucosaminyl-(C55 omega-saturated dolichyl phosphate) <=> UDP + H+ + 2,3-diacetamido-2,3-dideoxy-beta-D-uronateglucosyl-(1->3)-N-acetyl-alpha-D-glucosaminyl-(C55 omega-saturated dolichyl phosphate) (rxn41972, EC 2.4.1.335)
- UDP-2,3-diacetamido-2,3-dideoxy-alpha-D-glucuronate + N-acetyl-alpha-D-glucosaminyl-(C55 omega-saturated dolichyl phosphate) <=> UDP + H+ + CPD-18232 (rxn58865)